Pathway figure: Integrated Analysis of LncRNA-Mediated ceRNA Network in Calcific Aortic Valve Disease
Paper: Integrated Analysis of LncRNA-Mediated ceRNA Network in Calcific Aortic Valve Disease. Long Chen, et al. Cells. 2022 Jul;11(14):2204. PMC9315639, F6

Caption: LncRNA-miRNA-mRNA network in CAVD. (A) The differential mRNAs involved in extracellular matrix-receptor interaction were constructed the complementary endogenous networks. The up-regulated mRNAs (B) and down-regulated mRNAs (C) separately were constructed the complementary endogenous networks. The blue nodes indicate the up-regulated mRNAs involved in extracellular matrix-receptor interaction pathway, the yellow nodes indicate the down-regulated mRNAs, the violet nodes represent the hub miRNAs and the magenta nodes indicate the lncRNAs.
